Type: complex
Organism: Homo sapiens

Curated causal relations that act on it:
SPTA1 (Spectrin alpha chain, erythrocytic 1) is a component of [this complex].
  Evidence (PMID 24302288; Homo sapiens, erythrocyte): Spectrin is a large, cytoskeletal, and heterodimeric protein composed of modular structure of alpha and beta subunits, it typically contains 106 contiguous amino acid sequence motifs called "spectrin repeats". Spectrin is crucial for maintaining the stability and structure of the cell membrane and the shape of a cell

SPTB (Spectrin beta chain, erythrocytic) is a component of [this complex].
  Evidence (PMID 24302288; Homo sapiens, erythrocyte): Spectrin is a large, cytoskeletal, and heterodimeric protein composed of modular structure of alpha and beta subunits, it typically contains 106 contiguous amino acid sequence motifs called "spectrin repeats". Spectrin is crucial for maintaining the stability and structure of the cell membrane and the shape of a cell

Regulated entity: Erythrocytic spectrin
Identifier: SIGNOR-C384
Members: SPTA1, SPTB